Relations of Homo sapiens PARP16 in Comparative Toxicogenomics Database, through Pathway Commons
Pathway Commons computed the links between genes from records about chemicals. Many just mean that two genes share a chemical or a treatment in the cited papers.

PARP16 has its expression controlled by NOG [PMID 27188386].
PARP16 is affected by 17beta-estradiol [PMID 22574217]; N(alpha)-methyl-L-tryptophan [PMID 31054353]; Resveratrol [PMID 23557933]; all-trans-retinoic acid [PMID 33167477]; benzo[a]pyrene [PMID 27901495]; bisphenol F [PMID 31601247]; butanal [PMID 26079696]; cisplatin [PMID 27594783]; coumarin [PMID 35688186]; cyclosporin A [PMID 25562108]; diazinon [PMID 22964155]; dorsomorphin [PMID 27188386]; ethyl methanesulfonate [PMID 23649840]; fulvestrant [PMID 31601247]; methyl methanesulfonate [PMID 23649840]; p-chloromercuribenzoic acid [PMID 26272509, 27188386]; phenylmercury acetate [PMID 26272509, 27188386]; silicon dioxide [PMID 25351596]; valproic acid [PMID 28001369]; vorinostat [PMID 27188386].